Hydroxyacyl-coenzyme A dehydrogenase, mitochondrial (gene HADH, UniProt Q16836, HMDBP00381, locus 4q22-q26); also called HCDH, Medium and short-chain L-3-hydroxyacyl-coenzyme A dehydrogenase, Short-chain 3-hydroxyacyl-CoA dehydrogenase

Organism: Homo sapiens
EC: 1.1.1.35
Location: Mitochondrion matrix
General function: Involved in 3-hydroxyacyl-CoA dehydrogenase activity
Specific function: Plays an essential role in the mitochondrial beta-oxidation of short chain fatty acids. Exerts it highest activity toward 3-hydroxybutyryl-CoA.
Domains: 3HCDH (PF00725), 3HCDH_N (PF02737)

Reactions
(S)-3-hydroxyacyl-CoA+NAD = 3-oxoacyl-CoA+NADH (experimental data)
(3S)-3-Hydroxyacyl-CoA+NAD = 3-Oxoacyl-CoA+NADH+Hydrogen Ion (experimental data; R01778)
reaction R01975 (experimental data)
reaction R04203 (experimental data)
reaction R04737 (experimental data)
reaction R04739 (experimental data)
reaction R04741 (experimental data)
reaction R04743 (experimental data)
reaction R04745 (experimental data)
reaction R04748 (experimental data)
reaction R05066 (experimental data)
reaction R06941 (experimental data)
reaction R08094 (experimental data)

Associated metabolites
NAD; NADH; 2-Methylacetoacetyl-CoA; 2-Methyl-3-hydroxybutyryl-CoA; Acetoacetyl-CoA; (S)-Methylmalonic acid semialdehyde; (S)-3-Hydroxyhexadecanoyl-CoA; (S)-3-Hydroxytetradecanoyl-CoA; 3-Oxotetradecanoyl-CoA; (S)-3-Hydroxydodecanoyl-CoA; 3-Oxododecanoyl-CoA; (S)-Hydroxydecanoyl-CoA; 3-Oxodecanoyl-CoA; (S)-Hydroxyoctanoyl-CoA; 3-Oxooctanoyl-CoA; (S)-Hydroxyhexanoyl-CoA; 3-Oxohexanoyl-CoA; 3-Oxohexadecanoyl-CoA; Heptanoyl-CoA; Hydrogen Ion; 3-Hydroxybutyryl-CoA; (S)-3-Hydroxyisobutyric acid; (3S)-3-Hydroxyadipyl-CoA; 3-Oxoadipyl-CoA; 3-Hydroxy-5-methylhex-4-enoyl-CoA; 5-Methyl-3-oxo-4-hexenoyl-CoA

Pathways
2-aminoadipic 2-oxoadipic aciduria (SMP00719); Butanoate metabolism (map00650); Butyrate Metabolism (SMP00073); fatty acid beta-oxidation; Fatty acid elongation (map00062); fatty acid metabolism; Glutaric Aciduria Type I (SMP00186); Hyperlysinemia I, Familial (SMP00527); Hyperlysinemia II or Saccharopinuria (SMP00528); Lysine degradation (map00310); Lysine degradation (map00310); Mitochondrial Beta-Oxidation of Long Chain Saturated Fatty Acids (SMP00482); Mitochondrial Beta-Oxidation of Medium Chain Saturated Fatty Acids (SMP00481); Mitochondrial Beta-Oxidation of Short Chain Saturated Fatty Acids (SMP00480); Pyridoxine dependency with seizures (SMP00571); Saccharopinuria/Hyperlysinemia II (SMP00239); Short-chain 3-hydroxyacyl-CoA dehydrogenase deficiency (SCHAD) (SMP00568); Tryptophan metabolism (map00380); Valine, leucine and isoleucine degradation (map00280)

Gene Ontology
Biological process: negative regulation of insulin secretion; response to drug; fatty acid beta-oxidation; response to insulin stimulus; response to activity
Cellular component: mitochondrial inner membrane; mitochondrial matrix; nucleus
Function: catalytic activity; nucleotide binding; cofactor binding; binding; oxidoreductase activity; nad or nadh binding; coenzyme binding; oxidoreductase activity, acting on ch-oh group of donors; oxidoreductase activity, acting on the ch-oh group of donors, nad or nadp as acceptor; 3-hydroxyacyl-coa dehydrogenase activity; nad binding
Molecular function: NAD+ binding; 3-hydroxyacyl-CoA dehydrogenase activity
Process: metabolic process; monocarboxylic acid metabolic process; cellular metabolic process; organic acid metabolic process; oxoacid metabolic process; carboxylic acid metabolic process; fatty acid metabolic process

References
PMID 15489334, PMID 19608861, PMID 8687463, PMID 10231530, PMID 10840044, PMID 16176262, PMID 11489939